Reactions with no subsystem in Mycoplasmoides pneumoniae M129 (part 2 of 2)
Subsystem of Gaspari2019 - iEG158_mpn genome-scale metabolic model of Mycoplasma pneumoniae strain M129 (BioModels MODEL1912060001), a genome-scale metabolic model of Mycoplasmoides pneumoniae M129. It holds 278 reactions and 121 genes.

130. pa161ctdlTx
   CTP + 1,2-dihexadec-9-enoyl-sn-glycerol 3-phosphate <=> CDP-1,2-diacyl-sn-glycerol(16:1(9Z)/16:1(9Z)) + Diphosphate  (cytosol)
   Genes: MPN455

131. Phosphatidylglycerol synthase (n-C16:1) (PGSA161), EC 2.7.8.5
   CDP-1,2-diacyl-sn-glycerol(16:1(9Z)/16:1(9Z)) + Glycerol 3-phosphate <=> CMP + H+ + Phosphatidylglycerophosphate (dihexadec-9-enoyl, n-C16:1)  (cytosol)
   Genes: MPN253

132. Phosphatidylglycerol phosphate phosphatase (n-C16:1) (PGPP161), EC 3.1.3.27
   H2O + Phosphatidylglycerophosphate (dihexadec-9-enoyl, n-C16:1) <=> Phosphatidylglycerol(16:1(9Z)/16:1(3E)) + Phosphate  (cytosol)
   Genes: unknown gene

133. Phosphatidate phosphatase (n-C16:1) (PAPA161)
   H2O + 1,2-dihexadec-9-enoyl-sn-glycerol 3-phosphate <=> 1,2-Diacyl-sn-glycerol (dihexadec-9-enoyl, n-C16:1) + Phosphate  (cytosol)
   Genes: MPN637

134. mgdg161syn
   1,2-Diacyl-sn-glycerol (dihexadec-9-enoyl, n-C16:1) + UDPglucose <=> H+ + 1,2-Diacyl-3-O-(beta-D-glucopyranosyl)-sn-glycerol(16:1(9Z)/16:1(9Z)) + UDP  (cytosol)
   Genes: MPN483

135. dgdg161syn
   1,2-Diacyl-3-O-(beta-D-glucopyranosyl)-sn-glycerol(16:1(9Z)/16:1(9Z)) + UDPglucose <=> Digalactosyl-diacylglycerol(n-C16 1) + H+ + UDP  (cytosol)
   Genes: MPN483

136. 3glc12dgr161syn
   Digalactosyl-diacylglycerol(n-C16 1) + UDPglucose <=> ((3) glucosyl)-β-diacylglycerol(n-C16:1) + H+ + UDP  (cytosol)
   Genes: MPN483

137. 3glcgal12dgr161syn
   ((3) glucosyl)-β-diacylglycerol(n-C16:1) + UDPgalactose <=> ((1) galactosyl)-((3) glucosyl)-β-diacylglycerol(n-C16:1) + H+ + UDP  (cytosol)
   Genes: MPN483

138. 3glc2gal12dgr161syn
   ((1) galactosyl)-((3) glucosyl)-β-diacylglycerol(n-C16:1) + UDPgalactose <=> ((2) galactosyl)-((3) glucosyl)-β-diacylglycerol(n-C16:1) + H+ + UDP  (cytosol)
   Genes: MPN483

139. 3glc3gal12dgr161syn
   ((2) galactosyl)-((3) glucosyl)-β-diacylglycerol(n-C16:1) + UDPgalactose <=> ((3) galactosyl)-((3) glucosyl)-β-diacylglycerol(n-C16:1) + H+ + UDP  (cytosol)
   Genes: MPN483

140. pa160ctdlTx
   CTP + 1,2-dihexadecanoyl-sn-glycerol 3-phosphate <=> CDP-1,2-diacyl-sn-glycerol(16:0/16:0) + Diphosphate  (cytosol)
   Genes: MPN455

141. PGPSALMALM
   CDP-1,2-diacyl-sn-glycerol(16:0/16:0) + Glycerol 3-phosphate <=> CMP + H+ + Phosphatidylglycerophosphate (dihexadecanoyl, n-C16:0)  (cytosol)
   Genes: MPN253

142. Phosphatidylglycerol phosphate phosphatase (n-C16:0) (PGPP160), EC 3.1.3.27
   H2O + Phosphatidylglycerophosphate (dihexadecanoyl, n-C16:0) <=> Phosphatidylglycerol (dihexadecanoyl, n-C16:0) + Phosphate  (cytosol)
   Genes: unknown gene

143. Phosphatidate phosphatase (n-C16:0) (PAPA160), EC 3.1.3.4
   H2O + 1,2-dihexadecanoyl-sn-glycerol 3-phosphate <=> 1,2-Diacyl-sn-glycerol (dihexadecanoyl, n-C16:0) + Phosphate  (cytosol)
   Genes: MPN637

144. mgdg160syn
   1,2-Diacyl-sn-glycerol (dihexadecanoyl, n-C16:0) + UDPglucose <=> H+ + 1,2-Diacyl-3-beta-D-galactosyl-sn-glycerol (n-C16) + UDP  (cytosol)
   Genes: MPN483

145. dgdg160syn
   1,2-Diacyl-3-beta-D-galactosyl-sn-glycerol (n-C16) + UDPglucose <=> Digalactosyl-diacylglycerol(n-C16) + H+ + UDP  (cytosol)
   Genes: MPN483

146. 3glc12dgr160syn
   Digalactosyl-diacylglycerol(n-C16) + UDPglucose <=> ((3) glucosyl)-β-diacylglycerol(n-C16:0) + H+ + UDP  (cytosol)
   Genes: MPN483

147. 3glcgal12dgr160syn
   ((3) glucosyl)-β-diacylglycerol(n-C16:0) + UDPgalactose <=> ((1) galactosyl)-((3) glucosyl)-β-diacylglycerol(n-C16:0) + H+ + UDP  (cytosol)
   Genes: MPN483

148. 3glc2gal12dgr160syn
   ((1) galactosyl)-((3) glucosyl)-β-diacylglycerol(n-C16:0) + UDPgalactose <=> ((2) galactosyl)-((3) glucosyl)-β-diacylglycerol(n-C16:0) + H+ + UDP  (cytosol)
   Genes: MPN483

149. 3glc3gal12dgr160syn
   ((2) galactosyl)-((3) glucosyl)-β-diacylglycerol(n-C16:0) + UDPgalactose <=> ((3) galactosyl)-((3) glucosyl)-β-diacylglycerol(n-C16:0) + H+ + UDP  (cytosol)
   Genes: MPN483

150. 3',5'-bisphosphate nucleotidase (BPNT), EC 3.1.3.7, 3.1.3.97
   H2O + Adenosine 3',5'-bisphosphate => AMP + Phosphate  (cytosol)

151. Alanyl-tRNA synthetase (ALATRS), EC 6.1.1.7
   L-Alanine + ATP + TRNA(Ala) => L-Alanyl-tRNA(Ala) + AMP + Diphosphate  (cytosol)
   Genes: MPN418

152. Protein synthesis  (Mpn) (IR09909)
   27 L-Alanyl-tRNA(Ala) + 13 L-Arginyl-tRNA(Arg) + 20 L-Asparaginyl-tRNA(Asn) + 18 L-Aspartyl-tRNA(Asp) + 826 ATP + 3 L-Cysteinyl-tRNA(Cys) + N-Formylmethionyl-tRNA + 17 L-Glutaminyl-tRNA(Gln) + 22 L-Glutamyl-tRNA(Glu) + 21 Glycyl-tRNA(Gly) + 482 H2O + 6 L-Histidyl-tRNA(His) + 22 L-Isoleucyl-tRNA(Ile) + 29 L-Leucyl-tRNA(Leu) + 32 L-Lysyl-tRNA(Lys) + 5 L-Methionyl-tRNA(Met) + 15 L-Phenylalanyl-tRNA(Phe) + 14 L-Prolyl-tRNA(Pro) + 21 L-Seryl-tRNA(Ser) + 21 L-Threonyl-tRNA(Thr) + 3 L-Tryptophanyl-tRNA(Trp) + 10 L-Tyrosyl-tRNA(Tyr) + 25 L-Valyl-tRNA(Val) => Protein (Mpn) + 826 ADP + Formate + 826 H+ + 826 Phosphate + 27 TRNA(Ala) + 13 TRNA(Arg) + 20 TRNA(Asn) + 18 TRNA(Asp) + 3 TRNA(Cys) + 17 TRNA(Gln) + 22 TRNA(Glu) + 21 TRNA(Gly) + 6 TRNA(His) + 22 TRNA(Ile) + 29 TRNA(Leu) + 32 TRNA(Lys) + 6 TRNA(Met) + 15 TRNA(Phe) + 14 TRNA(Pro) + 21 TRNA(Ser) + 21 TRNA(Thr) + 3 TRNA(Trp) + 10 TRNA(Tyr) + 25 TRNA(Val)  (cytosol)

153. DnaK catalyzed protein folding (Mpn) (IR09956)
   Protein (Mpn) + ATP + H2O => DnaK-folded protein (Mpn) + ADP + H+ + Phosphate  (cytosol)
   Genes: MPN434 and MPN002 and MPN120

154. protein degradation (Mpn) (IR09954)
   Protein (Mpn) + 688 ATP + 1032 H2O => 688 ADP + 27 L-Alanine + 13 L-Arginine + 20 L-Asparagine + 18 L-Aspartate + 3 L-Cysteine + 17 L-Glutamine + 22 L-Glutamate + 21 Glycine + 688 H+ + 6 L-Histidine + 22 L-Isoleucine + 29 L-Leucine + 32 L-Lysine + 6 L-Methionine + 15 L-Phenylalanine + 688 Phosphate + 14 L-Proline + 21 L-Serine + 21 L-Threonine + 3 L-Tryptophan + 10 L-Tyrosine + 25 L-Valine  (cytosol)

155. Arginyl-tRNA synthetase (ARGTRS), EC 6.1.1.19
   L-Arginine + ATP + TRNA(Arg) => AMP + L-Arginyl-tRNA(Arg) + Diphosphate  (cytosol)
   Genes: MPN556

156. L-Arginine iminohydrolase (IR00296)
   L-Arginine + H2O => L-Citrulline + H+ + Ammonia  (cytosol)
   Genes: (MPN304 and MPN305) or MPN560

157. Asparaginyl-tRNA synthetase (ASNTRS), EC 6.1.1.22
   L-Asparagine + ATP + TRNA(Asn) => AMP + L-Asparaginyl-tRNA(Asn) + Diphosphate  (cytosol)
   Genes: MPN252

158. glutaminyl-tRNA synthetase (Asp) (IR09912)
   L-Asparagine + ATP + L-Glutamyl-tRNA(Gln) + H2O => ADP + L-Aspartate + L-Glutaminyl-tRNA(Gln) + H+ + Phosphate  (cytosol)
   Genes: MPN236 and MPN237 and MPN238

159. Aspartyl-tRNA synthetase (ASPTRS), EC 6.1.1.12, 6.1.1.23
   L-Aspartate + ATP + TRNA(Asp) => AMP + L-Aspartyl-tRNA(Asp) + Diphosphate  (cytosol)
   Genes: MPN046

160. Cysteinyl-tRNA synthetase (CYSTRS), EC 6.1.1.15, 6.1.1.16
   ATP + L-Cysteine + TRNA(Cys) => AMP + L-Cysteinyl-tRNA(Cys) + Diphosphate  (cytosol)
   Genes: MPN356

161. Glutamyl-tRNA(Gln) amidotransferase (GLNTRAT), EC 6.3.5.7
   ATP + L-Glutamine + L-Glutamyl-tRNA(Gln) + H2O => ADP + L-Glutaminyl-tRNA(Gln) + L-Glutamate + H+ + Phosphate  (cytosol)
   Genes: MPN236 and MPN237 and MPN238

162. Glutamyl-tRNA synthetase (GLUTRS), EC 6.1.1, 6.1.1.17, 6.1.1.24
   ATP + L-Glutamate + TRNA(Glu) => AMP + L-Glutamyl-tRNA(Glu) + Diphosphate  (cytosol)
   Genes: MPN678

163. GLUTRS Gln (GLUTRS_Gln), EC 6.1.1.24
   ATP + L-Glutamate + TRNA(Gln) => AMP + L-Glutamyl-tRNA(Gln) + Diphosphate  (cytosol)
   Genes: MPN678

164. Glutaminase (GLUN), EC 1.4.1.13, 1.4.7.1, 3.5.1.2
   L-Glutamine + H2O <=> L-Glutamate + H+ + Ammonia  (cytosol)
   Genes: unknown gene

165. Glycine hydroxymethyltransferase, reversible (GHMT2r), EC 2.1.2.1
   Glycine + H2O + 5,10-Methylenetetrahydrofolate <=> L-Serine + 5,6,7,8-Tetrahydrofolate  (cytosol)
   Genes: MPN576

166. Seryl-tRNA synthetase (SERTRS), EC 6.1.1.11
   ATP + L-Serine + TRNA(Ser) => AMP + Diphosphate + L-Seryl-tRNA(Ser)  (cytosol)
   Genes: MPN005

167. Dihydrofolate reductase (NAD+) (DHFR2i), EC 1.5.1.3
   NAD+ + 5,6,7,8-Tetrahydrofolate <=> 7,8-Dihydrofolate + H+ + NADH  (cytosol)
   Genes: MPN321 or MPN300

168. Thymidylate synthase (TMDS), EC 2.1.1.45
   DUMP + 5,10-Methylenetetrahydrofolate <=> 7,8-Dihydrofolate + DTMP  (cytosol)
   Genes: MPN320

169. Dihydrofolate:NAD+ oxidoreductase (DHFOR), EC 1.5.1.3
   7,8-Dihydrofolate + NAD+ <=> Folate + NADH  (cytosol)
   Genes: MPN321 or MPN300

170. DTMP kinase (DTMPK), EC 2.7.4.12, 2.7.4.13, 2.7.4.9
   ATP + DTMP <=> ADP + DTDP  (cytosol)
   Genes: MPN006

171. Pyruvate kinase(6) (IR09793)
   DTDP + H+ + Phosphoenolpyruvate => DTTP + Pyruvate  (cytosol)
   Genes: MPN303

172. 5'-nucleotidase (dTMP) (NTD5), EC 3.1.3.35, 3.1.3.5, 3.1.3.89
   DTMP + H2O => Phosphate + Thymidine  (cytosol)

173. Thymidine kinase (ATP:thymidine) (TMDK1), EC 2.7.1.145, 2.7.1.21
   ATP + Thymidine => ADP + DTMP + H+  (cytosol)
   Genes: MPN044

174. Formate-tetrahydrofolate ligase (FTHFLi), EC 6.3.4.3
   ATP + Formate + 5,6,7,8-Tetrahydrofolate => 10-Formyltetrahydrofolate + ADP + Phosphate  (cytosol)
   Genes: MPN017

175. Glycyl-tRNA synthetase (GLYTRS), EC 6.1.1.14
   ATP + Glycine + TRNA(Gly) => AMP + Glycyl-tRNA(Gly) + Diphosphate  (cytosol)
   Genes: MPN354

176. Histidyl-tRNA synthetase (HISTRS), EC 6.1.1.21
   ATP + L-Histidine + TRNA(His) => AMP + L-Histidyl-tRNA(His) + Diphosphate  (cytosol)
   Genes: MPN045

177. Isoleucyl-tRNA synthetase (ILETRS), EC 6.1.1.5
   ATP + L-Isoleucine + TRNA(Ile) => AMP + L-Isoleucyl-tRNA(Ile) + Diphosphate  (cytosol)
   Genes: MPN520

178. Leucyl-tRNA synthetase (LEUTRS), EC 6.1.1.4
   ATP + L-Leucine + TRNA(Leu) => AMP + L-Leucyl-tRNA(Leu) + Diphosphate  (cytosol)
   Genes: MPN384

179. Lysyl-tRNA synthetase (LYSTRS), EC 6.1.1.6
   ATP + L-Lysine + TRNA(Lys) => AMP + L-Lysyl-tRNA(Lys) + Diphosphate  (cytosol)
   Genes: MPN277

180. Methionyl-tRNA synthetase (METTRS), EC 6.1.1.10
   ATP + L-Methionine + TRNA(Met) => AMP + L-Methionyl-tRNA(Met) + Diphosphate  (cytosol)
   Genes: MPN023

181. Methionine adenosyltransferase (METAT), EC 2.5.1.6
   ATP + H2O + L-Methionine => S-Adenosyl-L-methionine + Phosphate + Diphosphate  (cytosol)
   Genes: MPN060

182. Phenylalanyl-tRNA synthetase (PHETRS), EC 6.1.1.20
   ATP + L-Phenylalanine + TRNA(Phe) => AMP + L-Phenylalanyl-tRNA(Phe) + Diphosphate  (cytosol)
   Genes: MPN105 and MPN106

183. Prolyl-tRNA synthetase (PROTRS), EC 6.1.1.15
   ATP + L-Proline + TRNA(Pro) => AMP + Diphosphate + L-Prolyl-tRNA(Pro)  (cytosol)
   Genes: MPN402

184. Threonyl-tRNA synthetase (THRTRS), EC 6.1.1.3
   ATP + L-Threonine + TRNA(Thr) => AMP + Diphosphate + L-Threonyl-tRNA(Thr)  (cytosol)
   Genes: MPN553

185. thronh2adsyn
   ATP + Bicarbonate + L-Threonine => H2O + H+ + Diphosphate + L-threonylcarbamoyladenylate  (cytosol)
   Genes: unknown gene

186. Tryptophanyl-tRNA synthetase (TRPTRS), EC 6.1.1.2
   ATP + TRNA(Trp) + L-Tryptophan => AMP + Diphosphate + L-Tryptophanyl-tRNA(Trp)  (cytosol)
   Genes: MPN265

187. Tyrosyl-tRNA synthetase (TYRTRS), EC 6.1.1.1
   ATP + TRNA(Tyr) + L-Tyrosine => AMP + Diphosphate + L-Tyrosyl-tRNA(Tyr)  (cytosol)
   Genes: MPN669

188. Valyl-tRNA synthetase (VALTRS), EC 6.1.1.9
   ATP + TRNA(Val) + L-Valine => AMP + Diphosphate + L-Valyl-tRNA(Val)  (cytosol)
   Genes: MPN480

189. GroEL catalyzed protein folding (Mpn) (IR09961)
   Protein (Mpn) + 7 ATP + 7 H2O => GroEL-folded protein (Mpn) + 7 ADP + 7 H+ + 7 Phosphate  (cytosol)
   Genes: MPN573 and MPN574

190. Formate dehydrogenase (FDH), EC 1.2.1.2
   Formate + NAD+ <=> CO2 + NADH  (cytosol)

191. MTHFC_5 (IR08208)
   H2O + H+ + 5,10-Methenyltetrahydrofolate => 5-Formyltetrahydrofolate  (cytosol)
   Genes: MPN576

192. 5 Formyltetrahydrofolate cyclo-ligase (FTHFCL), EC 6.3.3.2
   5-Formyltetrahydrofolate + ATP => ADP + 2 H+ + 5,10-Methenyltetrahydrofolate + Phosphate  (cytosol)
   Genes: MPN348

193. Adenylate kinase (ADK1), EC 2.7.4.3
   AMP + ATP <=> 2 ADP  (cytosol)
   Genes: MPN185

194. Cytidylate kinase (CMP) (CYTK1), EC 2.7.4.14, 2.7.4.25
   ATP + CMP <=> ADP + CDP  (cytosol)
   Genes: MPN476

195. Pyruvate kinase(4) (PYK4), EC 2.7.1.40
   CDP + H+ + Phosphoenolpyruvate => CTP + Pyruvate  (cytosol)
   Genes: MPN303

196. RNA synthesis (Mpn) (IR09884)
   69 ATP + 18 CTP + 28 GTP + 40 H2O + 25 UTP => RNA + 40 ADP + 40 H+ + 40 Phosphate + 100 Diphosphate  (cytosol)
   Genes: MPN516

197. RNA  ation (3'-5' exoribonuclease) (RNase)
   RNA + 100 H2O => 29 AMP + 18 CMP + 28 GMP + 100 H+ + 25 UMP  (cytosol)

198. Guanylate kinase (GMP:ATP) (GK1), EC 2.7.4.8
   ATP + GMP <=> ADP + GDP  (cytosol)
   Genes: MPN246

199. 5'-nucleotidase (GMP) (NTD9), EC 3.1.3.5
   GMP + H2O => Guanosine + Phosphate  (cytosol)
   Genes: unknown gene

200. Uracil phosphoribosyltransferase (UPPRT), EC 2.4.2.9
   Diphosphate + UMP => 5-Phospho-alpha-D-ribose 1-diphosphate + Uracil  (cytosol)
   Genes: MPN033

201. UMP kinase (UMPK), EC 2.7.4.14, 2.7.4.22, 2.7.4.4
   ATP + UMP <=> ADP + UDP  (cytosol)
   Genes: MPN632

202. 5'-nucleotidase (UMP) (NTD2), EC 3.1.3.5
   H2O + UMP => Phosphate + Uridine  (cytosol)
   Genes: unknown gene

203. Uridine kinase ATPUridine (URIK1), EC 2.7.1.213, 2.7.1.48
   ATP + Uridine => ADP + H+ + UMP  (cytosol)
   Genes: MPN561

204. Choline phosphate cytididyltransferase (CHLPCTD), EC 2.7.7.15
   Choline phosphate C5H13NO4P + CTP + H+ => CDPcholine C14H25N4O11P2 + Diphosphate  (cytosol)
   Genes: MPN336

205. ctpppphyd
   CTP + H2O => Cytidine + H+ + Inorganic triphosphate  (cytosol)
   Genes: unknown gene

206. Cytidine aminohydrolase (IR01054)
   Cytidine + H2O => Ammonia + Uridine  (cytosol)
   Genes: MPN065

207. ATP:cytidine 5'-phosphotransferase (CYTDK1), EC 2.7.1.213, 2.7.1.48
   ATP + Cytidine => ADP + CMP + H+  (cytosol)
   Genes: MPN561

208. nadkpppiPT
   NAD+ + Inorganic triphosphate <=> H+ + NADP+ + Diphosphate  (cytosol)

209. Ribonucleoside-diphosphate reductase (CDP) (RNDR3), EC 1.17.4.1
   CDP + Reduced thioredoxin => DCDP + H2O + Oxidized thioredoxin  (cytosol)
   Genes: MPN322 and MPN323 and MPN324

210. Cytidylate kinase (dCMP),nuclear (CYTK2n), EC 2.7.4.13, 2.7.4.14, 2.7.4.25
   ATP + DCMP <=> ADP + DCDP  (cytosol)
   Genes: MPN476

211. Pyruvate kinase(4)bis (PYK4bis)
   DCDP + H+ + Phosphoenolpyruvate => DCTP + Pyruvate  (cytosol)
   Genes: MPN303

212. Thioredoxin reductase (NADPH) (TRDR), EC 1.6.4.5, 1.8.1.9
   H+ + NADPH + Oxidized thioredoxin <=> NADP+ + Reduced thioredoxin  (cytosol)
   Genes: MPN240

213. Ribonucleoside-diphosphate reductase (UDP) (RNDR4), EC 1.17.4.1
   Reduced thioredoxin + UDP => DUDP + H2O + Oxidized thioredoxin  (cytosol)
   Genes: MPN322 and MPN323 and MPN324

214. Uridylate kinase (dUMP) (URIDK2r), EC 2.7.4.13, 2.7.4.4, 2.7.4.9
   ATP + DUMP <=> ADP + DUDP  (cytosol)
   Genes: MPN006

215. PYK8
   DUDP + H+ + Phosphoenolpyruvate => DUTP C9H11N2O14P3 + Pyruvate  (cytosol)
   Genes: MPN303

216. Ribonucleoside-diphosphate reductase (ADP) (RNDR1), EC 1.17.4.1
   ADP + Reduced thioredoxin => DADP + H2O + Oxidized thioredoxin  (cytosol)
   Genes: MPN322 and MPN323 and MPN324

217. Ribonucleoside-diphosphate reductase (GDP) (RNDR2), EC 1.17.4.1
   GDP + Reduced thioredoxin => DGDP + H2O + Oxidized thioredoxin  (cytosol)
   Genes: MPN322 and MPN323 and MPN324

218. Phosphoglucomutase (PGCM), EC 5.4.2.2, 5.4.2.5
   D-Glucose 1-phosphate <=> D-Glucose 6-phosphate  (cytosol)
   Genes: MPN066

219. NADH oxidase (H2O-forming) (RR09889)
   2 H+ + 2 NADH + O2 => 2 H2O + 2 NAD+  (cytosol)
   Genes: MPN394

220. Pyruvate dehydrogenase (dihydrolipoamide dehydrogenase) reversible (PDHcr), EC 1.8.1, 1.8.1.4
   Dihydrolipoamide C8H17NOS2 + NAD+ <=> H+ + Lipoamide C8H15NOS2 + NADH  (cytosol)
   Genes: MPN390

221. Enolase (ENO), EC 4.2.1.11
   D-Glycerate 2-phosphate <=> H2O + Phosphoenolpyruvate  (cytosol)

222. Pyruvate kinase(3) (PYK3), EC 2.7.1.40
   GDP + H+ + Phosphoenolpyruvate => GTP + Pyruvate  (cytosol)
   Genes: MPN303

223. Pyruvate kinase (PYK), EC 2.7.1.40
   ADP + H+ + Phosphoenolpyruvate => ATP + Pyruvate  (cytosol)
   Genes: MPN303

224. Pyruvate kinase(2) (PYK2), EC 2.7.1.40
   H+ + Phosphoenolpyruvate + UDP => Pyruvate + UTP  (cytosol)
   Genes: MPN303

225. UTP-glucose-1-phosphate uridylyltransferase (irreversible) (GALUi), EC 2.7.7.64, 2.7.7.9
   D-Glucose 1-phosphate + H+ + UTP <=> Diphosphate + UDPglucose  (cytosol)
   Genes: MPN667

226. UDPglucose 4-epimerase (UDPG4E), EC 5.1.3.2
   UDPglucose <=> UDPgalactose  (cytosol)
   Genes: MPN257

227. utph2
   H2O + UTP => H+ + Inorganic triphosphate + Uridine  (cytosol)
   Genes: unknown gene

228. Fructose-1-phosphate kinase (FRUK), EC 2.7.1.56
   ATP + D-Fructose 1-phosphate => ADP + D-Fructose 1,6-bisphosphate + H+  (cytosol)
   Genes: MPN079

229. Pyridoxal kinase (PYDXK), EC 2.7.1.35
   ATP + Pyridoxal => ADP + H+ + Pyridoxal 5'-phosphate  (cytosol)

230. atp consumption proxy (IR08984)
   ATP + H2O => ADP + H+ + Phosphate  (cytosol)

231. ATP:pantetheine 4'-phosphotransferase (APNPT), EC 2.7.1.33, 2.7.1.34
   ATP + Pantetheine => ADP + H+ + Pantetheine 4'-phosphate  (cytosol)

232. NAD kinase (NADK), EC 2.7.1.23
   ATP + NAD+ => ADP + H+ + NADP+  (cytosol)
   Genes: MPN267

233. ATP:D-ribose 5-phosphotransferase (IR00676)
   ATP + D-Ribose => ADP + H+ + Alpha-D-Ribose 5-phosphate  (cytosol)

234. Thiamine kinase (TMK), EC 2.7.1.89
   ATP + Thiamin => ADP + H+ + Thiamin monophosphate  (cytosol)

235. Thiamine-phosphate kinase (TMPK), EC 2.7.4.16
   ATP + Thiamin monophosphate => ADP + Thiamin diphosphate  (cytosol)
   Genes: MPN550

236. Riboflavin kinase (RBFK), EC 2.7.1.26
   ATP + Riboflavin => ADP + FMN + H+  (cytosol)
   Genes: MPN158

237. FMN adenylyltransferase (FMNAT), EC 2.7.7.2
   ATP + FMN + H+ => FAD + Diphosphate  (cytosol)
   Genes: MPN158

238. FMN reductase (FMNRx2), EC 1.5.1.-, 1.5.1.38, 1.5.1.39
   FMN + H+ + NADPH <=> Reduced FMN + NADP+  (cytosol)
   Genes: MPN517

239. Inorganic diphosphatase (PPA), EC 3.6.1.1
   H2O + Diphosphate => H+ + 2 Phosphate  (cytosol)
   Genes: MPN528

240. NADH kinase (IR00075)
   ATP + NADH => ADP + H+ + NADPH  (cytosol)
   Genes: MPN267

241. 5'-nucleotidase (CMP) (NTD4), EC 3.1.3.5, 3.1.3.91
   CMP + H2O => Cytidine + Phosphate  (cytosol)
   Genes: unknown gene

242. D Fructose 1 phosphate D glyceraldehyde 3 phosphate lyase (FBA2), EC 4.1.2.13
   D-Fructose 1-phosphate => Dihydroxyacetone phosphate + D-Glyceraldehyde  (cytosol)
   Genes: MPN025

243. Alcohol dehydrogenase (glycerol) (ALCD19), EC 1.1.1.21, 1.1.1.72
   Glycerol + NAD+ <=> D-Glyceraldehyde + H+ + NADH  (cytosol)
   Genes: MPN564

244. 5'-nucleotidase (AMP) (NTD7), EC 3.1.3.5
   AMP + H2O => Adenosine + Phosphate  (cytosol)

245. Adentylate kinase (GTP) (ADK3), EC 2.7.4.10, 2.7.4.4
   AMP + GTP <=> ADP + GDP  (cytosol)
   Genes: unknown gene

246. atpppphyd
   ATP + H2O => Adenosine + H+ + Inorganic triphosphate  (cytosol)
   Genes: unknown gene

247. EX coa LPAREN e RPAREN (EX_coa_e)
   CoA <=>  (extra_organism)
   Genes: unknown gene

248. Formylmethionine deformylase (FMETDF), EC 3.5.1.31
   N Formyl L methionine C6H10NO3S + H2O => Formate + H+ + L-Methionine  (cytosol)
   Genes: unknown gene

249. GTPH2
   GTP + H2O => Guanosine + H+ + Inorganic triphosphate  (cytosol)
   Genes: MPN677

250. HCO3 equilibration reaction (HCO3E), EC 4.2.1.1
   H+ + Bicarbonate <=> CO2 + H2O  (cytosol)

251. CE2102lys
   Lipoyllysine + H2O => Lipoate + L-Lysine  (cytosol)
   Genes: unknown gene

252. MNNAD
   2 H+ + Molybdate + 2 NAD+ => Molybdate + 2 NADH + 2 O2  (cytosol)

253. Ammomnium proton dissociation (NH3c)
   H+ + Ammonia <=> Ammonium  (cytosol)

254. Inorganic diphosphatase (IDPh), EC 3.6.1.1
   H2O + Diphosphate => 2 Phosphate  (cytosol)
   Genes: MPN528

255. Phosphoserine phosphatase (PSP), EC 3.1.3.3
   H2O + O-Phospho-L-serine <=> Phosphate + D-Serine  (cytosol)
   Genes: unknown gene

256. thrpPS
   H2O + L-Threonine O-3-phosphate => Phosphate + L-Threonine  (cytosol)
   Genes: unknown gene

257. TYRP
   H2O + Phosphotyrosine => Phosphate + L-Tyrosine  (cytosol)
   Genes: unknown gene

258. GDP diphosphokinase (GDPDPK), EC 2.7.6.5
   ATP + GDP <=> AMP + H+ + Guanosine 3',5'-bis(diphosphate)  (cytosol)
   Genes: unknown gene

259. GTP diphosphokinase (GTPDPK), EC 2.7.6.5
   ATP + GTP <=> AMP + Guanosine 3'-diphosphate 5'-triphosphate + H+  (cytosol)
   Genes: unknown gene

260. glyc1ppTx
   Glycerol 1-phosphate + H2O => Glycerol + Phosphate  (cytosol)
   Genes: unknown gene

261. Glycerol kinase (GLYK), EC 2.7.1.30
   ATP + Glycerol => ADP + Glycerol 3-phosphate + H+  (cytosol)
   Genes: MPN050

262. Glycerophosphodiester phosphodiesterase (Glycerophosphocholine) (GPDDA1), EC 3.1.4.2, 3.1.4.46
   Sn-Glycero-3-phosphocholine + H2O <=> Choline + Glycerol 3-phosphate + H+  (cytosol)
   Genes: MPN420

263. Choline kinase (CHOLK), EC 2.7.1.32
   ATP + Choline => ADP + Choline phosphate C5H13NO4P + H+  (cytosol)
   Genes: MPN532

264. Sulfate exchange (EX_so4_e)
   Sulfate <=>  (extra_organism)
   Genes: unknown gene

265. Spermidine exchange (EX_spmd_e)
   Spermidine <=>  (extra_organism)
   Genes: MPN055 and MPN056 and MPN057

266. Zinc exchange (EX_zn2_e)
   Zinc <=>  (extra_organism)
   Genes: unknown gene

267. pc160lys
   2 H2O + Phosphatidylcholine(16:0/16:0) <=> Sn-Glycero-3-phosphocholine + 2 H+ + 2 palmitate  (cytosol)
   Genes: MPN445

268. pc161lys
   2 H2O + Phosphatidylcholine(16:1(9Z)/16:1(9Z)) <=> Sn-Glycero-3-phosphocholine + 2 H+ + 2 Hexadecenoate (n-C16:1)  (cytosol)
   Genes: MPN445

269. pc180lys
   2 H2O + Phosphatidylcholine(18:0/18:0) <=> Sn-Glycero-3-phosphocholine + 2 H+ + 2 octadecanoate  (cytosol)
   Genes: MPN445

270. pc181_9lys
   2 H2O + Phosphatidylcholine(18:1(9Z)/18:1(9Z)) <=> Sn-Glycero-3-phosphocholine + 2 H+ + 2 oleic acid  (cytosol)
   Genes: MPN445

271. pc182_9_12lys
   2 H2O + Phosphatidylcholine(18:2(9Z,12Z)/18:2(9Z,12Z)) <=> Sn-Glycero-3-phosphocholine + 2 H+ + 2 Linoelaidic acid (all trans C18:2)  (cytosol)
   Genes: MPN445

272. pc183_9_12_15lys
   2 H2O + phosphatidylcholine (n-C18:3) <=> Sn-Glycero-3-phosphocholine + 2 H+ + 2 Gamma-linolenic acid  (cytosol)
   Genes: MPN445

273. clpn183t
   Cardiolipin (n-C18:3) <=> cardiolipin (n-C18:3)  (cytosol)
   Genes: unknown gene

274. DCK1 (IR00911)
   ATP + Deoxycytidine => ADP + DCMP + H+  (cytosol)
   Genes: MPN386

275. 5'-nucleotidase (dCMP) (NTD3), EC 3.1.3.5, 3.1.3.89
   DCMP + H2O => Deoxycytidine + Phosphate  (cytosol)

276. Deoxycytidine aminohydrolase (IR01418)
   Deoxycytidine + H2O => Deoxyuridine + Ammonia  (cytosol)
   Genes: MPN065

277. Deoxyuridine kinase (ATP:Deoxyuridine) (DURIK1), EC 2.7.1.145, 2.7.1.21
   ATP + Deoxyuridine => ADP + DUMP + H+  (cytosol)
   Genes: MPN044

278. 5'-nucleotidase (dUMP) (NTD1), EC 3.1.3.5, 3.1.3.89
   DUMP + H2O => Deoxyuridine + Phosphate  (cytosol)